Organism: Homo sapiens

Receptors in cell-cell communication lists:
GPR87 (G protein-coupled receptor 87): listed by MetaLinksDB; metabolite activation
LPAR2 (Lysophosphatidic acid receptor 2): listed by MetaLinksDB; metabolite activation
LPAR3 (Lysophosphatidic acid receptor 3): listed by MetaLinksDB; metabolite activation
LPAR4 (Lysophosphatidic acid receptor 4): listed by MetaLinksDB; metabolite activation
LPAR5 (Lysophosphatidic acid receptor 5): listed by MetaLinksDB; metabolite activation
LPAR6 (Lysophosphatidic acid receptor 6): listed by MetaLinksDB; metabolite activation
P2RY10 (Putative P2Y purinoceptor 10): listed by MetaLinksDB; metabolite activation

Ligand: LysoPA(18:1(9Z)/0:0)